Pathway figure: Tonic regulation of vascular permeability
Paper: Tonic regulation of vascular permeability. Fitz-Roy E. Curry, et al. Acta Physiol (Oxf). ;207(4):628-649. PMC4054936, F2
Text mining of the figure suggests these Homo sapiens genes: APC, RAC1, PAK1, HGF, TIAM1

Caption: A. Regulation of vascular permeability by S1P/S1P1 signaling involves ligation of S1P to the S1P1 receptor to stimulate Rac1 activation via the Gi-dependent recruitment of PI3 kinase and Tiam1 to a common site. Activation of of Rac1 induces a series of profound events including adherens junction and tight junction assembly, cytoskeletal reorganization, and formation of focal adhesions that combine to enhance vascular barrier function. Other S1P dependent mechanisms such an increase in intracellular Ca2+ concentration via a Gi–PLC pathway and transactivation of S1P1 signaling by other barrier-enhancing agents are beyond the scope of this review. B. The schematic shows endothelial barrier regulation by cAMP dependent mechanisms. Intracellular cAMP is increased after ligation of β2-adrenergic receptors to activate adenylyl cyclases (AC), via stimulatory G proteins (Gs), or by forskolin to activate AC, and rolipram to inhibit phosphodiesterase 4. Activating cAMP increases Rac1 activity mainly via exchange factor directly activated by cAMP (epac)-mediated modulation of guanine nucleotide exchange factors (GEF). cAMP via Rap1 and Rac1 modulates endothelial barrier properties as the result of increased adhesion of intercellular junction molecules, tethering of junctional complexes to the actin cytoskeleton, or strengthening of the cortical actin cytoskeleton. TJ, tight junction; AJ, adherens junction; S1P1, Sphingosine-1-phosphate receptor 1; PI3K, Phosphoinositide 3-kinase; Tiam 1, T-lymphoma invasion and metastasis gene 1; Rac1, Rho family GTPase Rac1; PAK1, p21-activated protein kinase 1; LIMK, LIM kinase; PLC, Phospholipase C; ZO-1, Zona occluden protein-1; nmMLCK, non-muscle myosin light chain kinase; VE-Cad, Vascular endothelial cadherin; α-Cat, α-Catenin; β-Cat, β-Catenin; Vin, Vinculin; Pax, Paxillin; FAK, focal adhesion kinase. Used by permission from and .
